Regulon: TPP regulon
Species: Phenylobacterium zucineum HLK1
Database: RegPrecise 3
Biological process: Thiamine biosynthesis
Effector: Thiamine pyrophosphate
Regulator family: RF00059
Regulog: TPP - Caulobacterales
Regulator type: RNA regulatory element
Size: 1 genes in 1 operons
Method: comparative genomics reconstruction; positions are relative to the first gene's start codon

Regulated operons:
- thiC. Element: GCGCCAATCCTCGGG... at -153 (score 61.5). Genes: thiC (PHZ_c2909): Thiamin biosynthesis protein ThiC.
